Kinetic measurements of one enzymatic reaction
Bacillus halodurans: 4-hydroxybenzoyl-CoA thioesterase (EC 3.1.2.23), BH1999 (Q9KBC9). Source: The BH1999 protein of Bacillus halodurans C-125 is gentisyl-coenzyme A thioesterase (PMID 14702308).
  - forward direction; rate law Michaelis-Menten; recombinant; pH 7.5, 25 °C; concentration(unknown compound) 2.5e-07 M, Km(4-Methoxybenzoyl-CoA) 0.0001 ± 2e-05 M, kcat/Km(4-Methoxybenzoyl-CoA) 3400 M^-1 s^-1, kcat 0.34 ± 0.03 s^-1
Pseudomonas sp.: 4-hydroxybenzoyl-CoA thioesterase (EC 3.1.2.23), P56653. Source: Structure-activity analysis of base and enzyme-catalyzed 4-hydroxybenzoyl coenzyme A hydrolysis (PMID 16962159).
  - forward direction; rate law Michaelis-Menten; recombinant; pH 7.5, 25 °C; kcat/Km(4-Methoxybenzoyl-CoA) 4800 M^-1 s^-1, Km(4-Methoxybenzoyl-CoA) 5.6e-05 ± 6e-06 M, concentration(unknown compound) 5.4e-06 M, kcat 0.27 ± 0.02 s^-1
  - forward direction

Reaction: H2O + 4-Methoxybenzoyl-CoA <-> Coenzyme A + 4-Methoxybenzoate (SABIO-RK)